WD repeat-containing protein 89
KEGG ortholog K24758
Symbol: WDR89

[Functional classification]
- KEGG Orthology (KO) > Brite Hierarchies > Protein families: signaling and cellular processes > Domain-containing proteins not elsewhere classified
- Domain-containing proteins not elsewhere classified > Other domain-containing proteins > WD40 repeat (WDR) domain-containing proteins

[Genes in model organisms]
- Homo sapiens (human): WDR89
- Mus musculus (house mouse): Wdr89
- Drosophila melanogaster (fruit fly): CG12134
- Saccharomyces cerevisiae (budding yeast): YNL035C
- Arabidopsis thaliana (thale cress): AT2G47790
- Rattus norvegicus (rat): Wdr89
- Danio rerio (zebrafish): wdr89
- Schizosaccharomyces pombe (fission yeast): SPOM_SPCC63.06
- Oryza sativa japonica (Japanese rice): 4352026

[Cross-references]
- COG: COG2319

[References]
- Kannan M et al. WD40-repeat 47, a microtubule-associated protein, is essential for brain development and autophagy. Proc Natl Acad Sci U S A 114:E9308-E9317 (2017) doi:10.1073/pnas.1713625114
